Curated chemical-gene interactions, Comparative Toxicogenomics Database
Organism: Homo sapiens

Interactions in context:
- the compound inhibits the reaction [Particulate Matter results in increased expression of IL1A mRNA] (PMID 15613243)

Compound: N-acetylcysteine lysinate (MeSH C086501)
